Organism: Homo sapiens
Source: PhosphoSitePlus kinase-substrate dataset
Notation: residue and position, then seven residues on each side, with modifiable residues in lower case

Substrates (1):
- IFIH1 (interferon induced with helicase C domain 1): S828 GRARADEsTYVLVAH (in vivo and in vitro)

Kinase: RIOK3 (RIO kinase 3)
